Pathway: CMP-3-deoxy-D-manno-octulosonate biosynthesis
Organism: Chlamydia felis (strain Fe/C-56) (Chlamydophila felis)

Class: Nucleotide-sugar biosynthesis

Sub-pathway: CMP-3-deoxy-D-manno-octulosonate from 3-deoxy-D-manno-octulosonate and CTP
Step 1 of 1: 3-deoxy-manno-octulosonate cytidylyltransferase, gene kdsB (CF0408), UniProt Q254V8, EC 2.7.7.38
  3-deoxy-alpha-D-manno-oct-2-ulosonate + CTP = CMP-3-deoxy-beta-D-manno-octulosonate + diphosphate [RHEA:23448]
  Location: Cytoplasm
  Function: Activates KDO (a required 8-carbon sugar) for incorporation into bacterial lipopolysaccharide in Gram-negative bacteria.
  Evidence for the pathway: by sequence model
